Guanine nucleotide-binding protein G(I)/G(S)/G(O) subunit gamma-4 (gene GNG4, UniProt P50150, HMDBP08409, locus 1q42.3)

Organism: Homo sapiens
Location: Cell membrane; Lipid-anchor; Cytoplasmic side (Potential)
General function: Involved in signal transducer activity
Specific function: Guanine nucleotide-binding proteins (G proteins) are involved as a modulator or transducer in various transmembrane signaling systems. The beta and gamma chains are required for the GTPase activity, for replacement of GDP by GTP, and for G protein- effector interaction
Domains: G-gamma (PF00631)

Associated metabolites:
Guanosine triphosphate; Guanosine diphosphate; Guanosine monophosphate

Gene Ontology:
Component: cell part; membrane part; extrinsic to membrane; extrinsic to plasma membrane; heterotrimeric g-protein complex
Function: molecular transducer activity; signal transducer activity
Process: signaling; signaling pathway; cell surface receptor linked signaling pathway; g-protein coupled receptor protein signaling pathway

References:
PMID 15489334, PMID 7665596